Reaction catalysed:
- 6-sulfo-D-quinovose + FMNH2 + O2 = 6-dehydro-D-glucose + FMN + sulfite + H2O + 2 H(+)
Rhea reactions: 6-sulfo-D-quinovose + FMNH2 + O2 = 6-dehydro-D-glucose + FMN + sulfite + H2O + 2 H(+) (RHEA:70775)

Swiss-Prot proteins (2 in 2 organisms):
- Agrobacterium fabrum (strain C58 / ATCC 33970) (Agrobacterium tumefaciens (strain C58)): smoC (A9CEY7)
- Novosphingobium aromaticivorans (strain ATCC 700278 / DSM 12444 / CCUG 56034 / CIP 105152 / NBRC 16084 / F199): squD (Q2G5J4)

This is EC 1.14.14.181, sulfoquinovose monooxygenase.
Other names: 6-deoxy-6-sulfo-D-glucose monooxygenase
Class: Oxidoreductases (EC 1.-.-.-) > Acting on paired donors, with incorporation or reduction of molecular oxygen. The oxygen incorporated need not be derived from O2 (EC 1.14.-.-) > With reduced flavin or flavoprotein as one donor, and incorporation of one atom of oxygen (EC 1.14.14.-)
Comments:
- The enzyme, characterized from the bacteria Agrobacterium fabrum and Rhizobium oryzae, is involved in a D-sulfoquinovose degradation pathway.
- FMNH2 is provided by an associated FMN reductase (EC 1.5.1.42).
